Type: protein
Organism: Homo sapiens

Targets:
1. [this protein] up-regulates CTNNB1 (indirect). PMID 15684397
2. [this protein] down-regulates ACVRL1 (indirect). PMID 12023024
3. [this protein] down-regulates BMPR1B (indirect). PMID 10564272
4. [this protein] down-regulates Fibrosis (phenotype) (indirect). PMID 30017632
5. [this protein] down-regulates MAP3K1 (indirect). PMID 10085121
6. [this protein] down-regulates SMAD1 (indirect). PMID 17438144
7. [this protein] up-regulates PPP1CA by binding. PMID 16571110
8. [this protein] up-regulates PPP1R15A by binding. PMID 14718519
9. [this protein] up-regulates the activity of SMURF1 by binding. PMID 11278251
10. [this protein] up-regulates the activity of SMURF2 by binding. PMID 11163210
11. [this protein] up-regulates STRAP by binding. PMID 10757800
12. [this protein] up-regulates TAB2 by binding. PMID 17384642
13. [this protein] up-regulates TAB3 by binding. PMID 17384642
14. [this protein] down-regulates the activity of SMAD3 by binding. PMID 9892110
15. [this protein] down-regulates TAB1 by binding. PMID 11737269
16. [this protein] down-regulates the activity of TGFBR1 by binding. PMID 30017632, PMID 20663871, PMID 9892110
17. [this protein] is a component of [this protein]/HDAC1/E2F-1 (complex). PMID 23213415
18. [this protein] up-regulates the activity of SMURF (protein family) by relocalization. PMID 19352540
19. [this protein] up-regulates the activity of SMURF1 by relocalization. PMID 19352540, PMID 21791611
20. [this protein] up-regulates the activity of SMURF2 by relocalization. PMID 21791611, PMID 19352540, PMID 11163210
21. [this protein] down-regulates the quantity of SMAD3 by transcriptional regulation. PMID 30017632

Regulator: SMAD7
Identifier: O15105
Protein name: SMAD family member 7